# MC3R
Organism: Homo sapiens
Protein name: Melanocortin receptor 3

Ligands in cell-cell communication lists:
POMC (Pro-opiomelanocortin): listed by Baccin 2019 (via LIANA), CellChatDB (via LIANA), CellChatDB v2, CellPhoneDB (via LIANA), CellPhoneDB v5, CellTalkDB, Cellinker (via LIANA), ConnectomeDB2025, Guide to Pharmacology (via LIANA), HPMR (via LIANA), LIANA consensus, LRdb, NicheNet v1, NicheNet v2, OmniPath ligrecextra, Pavlicev 2017, Qiao 2014, Ramilowski 2015, connectomeDB2020, iTALK; MELANOCORTIN signalling; secreted signaling; KEGG: hsa04080; Signaling by Proopiomelanocortin; ligand-receptor; secreted ligand; literature supported; stimulation; PMID 11024027, 10358030, 7774675, 10493100, 20371771, 17702843
AGRP (Agouti-related protein): listed by Baccin 2019 (via LIANA), CellPhoneDB (via LIANA), CellPhoneDB v5, CellTalkDB, Cellinker (via LIANA), ConnectomeDB2025, Guide to Pharmacology (via LIANA), LIANA consensus, LRdb, NicheNet v1, NicheNet v2, OmniPath ligrecextra, Pavlicev 2017, Ramilowski 2015, connectomeDB2020, iTALK; Signaling by Agouti-related protein; ligand-receptor; inhibitory; secreted ligand; literature supported; inhibition; PMID 9311920, 9819197, 9893984, 11747427, 20371771, 10318826
ASIP (Agouti-signaling protein): listed by Baccin 2019 (via LIANA), CellTalkDB, Cellinker (via LIANA), ConnectomeDB2025, LIANA consensus, LRdb, NicheNet v1, NicheNet v2, OmniPath ligrecextra, Pavlicev 2017, Ramilowski 2015, connectomeDB2020, iTALK; secreted ligand; literature supported; inhibition; PMID 9058374, 20371771
(-)-Morphine: listed by MetaLinksDB; metabolite binding; score 477
2-Arachidonyl Glycerol ether: listed by MetaLinksDB; metabolite binding; score 205
ADCYAP1 (Pituitary adenylate cyclase-activating polypeptide): listed by NicheNet v1; predicted
ADM (Pro-adrenomedullin): listed by NicheNet v1; predicted
ADM2 (Protein ADM2): listed by NicheNet v1; predicted
AVP (Vasopressin-neurophysin 2-copeptin): listed by NicheNet v1; predicted
Acetaldehyde: listed by MetaLinksDB; metabolite binding; score 322
Adenosine: listed by MetaLinksDB; metabolite binding; score 921
Alfentanil: listed by MetaLinksDB; metabolite binding; score 273
Amitriptyline: listed by MetaLinksDB; metabolite binding; score 286
Amoxapine: listed by MetaLinksDB; metabolite binding; score 214
Amphetamine: listed by MetaLinksDB; metabolite binding; score 362
Anandamide: listed by MetaLinksDB; metabolite binding; score 211
CALCA (Calcitonin gene-related peptide 1): listed by NicheNet v1; predicted
CALCB (Calcitonin gene-related peptide 2): listed by NicheNet v1; predicted
CGA (Glycoprotein hormones alpha chain): listed by NicheNet v1; predicted
CRH (Corticotropin-releasing hormone): listed by NicheNet v1; predicted
Carvedilol: listed by MetaLinksDB; metabolite binding; score 274
Chlorpromazine: listed by MetaLinksDB; metabolite binding; score 315
Ciprofloxacin: listed by MetaLinksDB; metabolite binding; score 282
Clenbuterol: listed by MetaLinksDB; metabolite binding; score 276
Cyclohexylamine: listed by MetaLinksDB; metabolite binding; score 307
D-Mannose: listed by MetaLinksDB; metabolite binding; score 322
Desipramine: listed by MetaLinksDB; metabolite binding; score 280
Dopamine: listed by MetaLinksDB; metabolite binding; score 932
FSHB (Follitropin subunit beta): listed by NicheNet v1; predicted
GCG (Pro-glucagon): listed by NicheNet v1; predicted
GHRH (Somatoliberin): listed by NicheNet v1; predicted
GIP (Gastric inhibitory polypeptide): listed by NicheNet v1; predicted
Glycine: listed by MetaLinksDB; metabolite binding; score 283
Histamine: listed by MetaLinksDB; metabolite binding; score 935; metabolite activation
IAPP (Islet amyloid polypeptide): listed by NicheNet v1; predicted
INSL3 (Insulin-like 3): listed by NicheNet v1; predicted
LHB (Lutropin subunit beta): listed by NicheNet v1; predicted
NPS (Neuropeptide S): listed by NicheNet v1; predicted
Norepinephrine: listed by MetaLinksDB; metabolite binding; score 934
Nortriptyline: listed by MetaLinksDB; metabolite binding; score 286
Oxymetazoline: listed by MetaLinksDB; metabolite binding; score 270
PA(16:0/16:0): listed by MetaLinksDB; metabolite binding; score 322
PE(16:0/16:0): listed by MetaLinksDB; metabolite binding; score 322
PTH (Parathyroid hormone): listed by NicheNet v1; predicted
PTH2 (Tuberoinfundibular peptide of 39 residues): listed by NicheNet v1; predicted
PTHLH (Parathyroid hormone-related protein): listed by NicheNet v1; predicted
Palmitic acid: listed by MetaLinksDB; metabolite binding; score 467; metabolite activation
Polyoxyethylene 40 monostearate: listed by MetaLinksDB; metabolite binding; score 287
Prazosin: listed by MetaLinksDB; metabolite binding; score 366
Prostaglandin E1: listed by MetaLinksDB; metabolite binding; score 271
Prostaglandin E2: listed by MetaLinksDB; metabolite binding; score 928
RLN1 (Prorelaxin H1): listed by NicheNet v1; predicted
RLN2 (Prorelaxin H2): listed by NicheNet v1; predicted
RLN3 (Relaxin-3): listed by NicheNet v1; predicted
Retinal: listed by MetaLinksDB; metabolite binding; score 322
SCT (Secretin): listed by NicheNet v1; predicted
Serotonin: listed by MetaLinksDB; metabolite binding; score 928
TSHB (Thyrotropin subunit beta): listed by NicheNet v1; predicted
Tamsulosin: listed by MetaLinksDB; metabolite binding; score 325
Thioproperazine: listed by MetaLinksDB; metabolite binding; score 275
Thymidine: listed by MetaLinksDB; metabolite binding; score 205
Trazodone: listed by MetaLinksDB; metabolite binding; score 209
Trehalose: listed by MetaLinksDB; metabolite binding; score 322
VIP (VIP peptides): listed by NicheNet v1; predicted
Valsartan: listed by MetaLinksDB; metabolite binding; score 417; metabolite activation
beta-Ionone: listed by MetaLinksDB; metabolite binding; score 322